Inosine
Gallus gallus, Comparative Toxicogenomics Database, MeSH D007288

Effects on cell and tissue processes:
- [Thiram affects ribonucleoside metabolic process] which results in decreased abundance of Inosine, in Heart (PMID 36288636)
